Type: complex
Organism: Homo sapiens

Targets:
1. [this complex] is a component of FCER1 (complex). PMID 16470226

Regulator: FCER1G/FCER1G
Identifier: SIGNOR-C199
Members: FCER1G